Hax1: innate immunity interactions
Curated in InnateDB. Organism: Mus musculus.

- Hax1 interacts with Irf8 (physical association; Hax1 dna). chromatin immunoprecipitation array, macrophage, ascites, PMID 21731497